Automatic matches of the figure's words to Homo sapiens gene names (unchecked): STAT1, STAT3, JAK2, RUNX2

Caption: Polycystin-associated pathogenic mechanisms in human diseases. PC1 and PC2 form complexes at the cell surface and sense alterations of extracellular cell-specific mechanical forces. PC1 and PC2 loss of function induces distorted mechanotransduction that promotes ADPKD. PC1 and PC2 tissue-specific function in cancer cells facilitates tumor progression. PC1 and PC2 induce Runx2 upregulation and promote osteoblastogenesis under mechanical tension, whereas PC1 downregulation activates the mTOR pathway and mediates the properties of psoriasis in keratinocytes such as increased cell proliferation, migration, inflammation, and angiogenesis. PC1 and PC2 have also been implicated in atherosclerosis and cardiomyopathy molecular mechanisms. Abbreviations: ADPKD, autosomal polycystic kidney disease; AP-1, activator protein-1; ECM, extracellular matrix; EMT, epithelial-to-mesenchymal transition; ERK, extracellular signal-regulated kinase; GSK3β, glycogen synthase kinase 3 beta; JAK2, Janus kinase 2; JNK, c-Jun N-terminal kinase; LTCC, L-type calcium channel; MAPK, mitogen-activated protein kinase; mTOR, mammalian target of rapamycin; NFAT, nuclear factor of activated T-cells; PC1, polycystin-1; PC2, polycystin-2; Runx2, Runt-related transcription factor 2; STAT, signal transducer and activator of transcription; TAZ, transcriptional coactivator with PDZ-binding motif.
Paper: Polycystins and Mechanotransduction in Human Disease. Antonios N. Gargalionis, et al. Int J Mol Sci. 2019 May;20(9):2182. PMC6539061, F2
Pathway figure: Polycystin-associated pathogenic mechanisms in human diseases
